protein N-glycosylation processing phase (endoplasmic reticulum, yeast)

Organisms with evidence: Saccharomyces cerevisiae, Homo sapiens
Source: MetaCyc

Identifier: PWY-7918
Pathway class: Protein Glycosylation
Linked pathways: Man8GlcNAc2-proteins -> GDP-α-D-mannose + Man8GlcNAc2-[protein] (isomer 8A1,2,3B1,3) => Man9GlcNAc2-[protein]  (isomer 8A1,2,3,4B1,4) + GDP + H+; Glc3Man9GlcNAc2-[protein] -> protein N-glycosylation initial phase (eukaryotic)
Expected taxonomic range: Fungi

Reactions in order:
1. Glc3Man9GlcNAc2-[protein] + H2O => Glc2Man9GlcNAc2-[protein] + β-D-glucopyranose (EC 3.2.1.106; 3.2.1.106-RXN)
   enzyme: Glc3Man9GlcNAc2 α-1,2-glucosidase [Saccharomyces cerevisiae], encoded by CWH41 (YGL027C); inhibited by 1-deoxynojirimycin
   enzyme: mannosyl-oligosaccharide α-1,2-glucosidase [Homo sapiens], encoded by MOGS (Q13724); located in extracellular space, endoplasmic reticulum membrane, endoplasmic reticulum
2. Glc2Man9GlcNAc2-[protein] + H2O => GlcMan9GlcNAc2-[protein] + α-D-glucopyranose (EC 3.2.1.207; RXN-18907)
   enzyme: Glc2Man9GlcNAc2 α-1,3-glucosidase [Homo sapiens], encoded by PRKCSH (P14314) + GANAB (Q14697); activated by 6-bromo-4-cyclohexene-1,2,3-triol, 1-deoxynojirimycin; inhibited by castanospermine; located in endoplasmic reticulum
   enzyme: Glc2Man9GlcNAc2 α-1,3-glucosidase [Saccharomyces cerevisiae], encoded by GTB1 (YDR221W) + ROT2 (YBR229C); inhibited by 1-deoxynojirimycin (competitive); located in endoplasmic reticulum, endoplasmic reticulum lumen
3. GlcMan9GlcNAc2-[protein] + H2O => Man9GlcNAc2-[protein]  (isomer 9A1,2,3B1,2,3) + α-D-glucopyranose (EC 3.2.1.207; RXN-18908)
   enzyme: Glc1Man9GlcNAc2 α-1,3-glucosidase [Homo sapiens], encoded by PRKCSH (P14314) + GANAB (Q14697); activated by 6-bromo-4-cyclohexene-1,2,3-triol, castanospermine, 1-deoxynojirimycin; located in endoplasmic reticulum
   enzyme: Glc1Man9GlcNAc2 α-1,3-glucosidase [Saccharomyces cerevisiae], encoded by GTB1 (YDR221W) + ROT2 (YBR229C); inhibited by 1-deoxynojirimycin (competitive); located in endoplasmic reticulum, endoplasmic reticulum lumen
4. Man9GlcNAc2-[protein]  (isomer 9A1,2,3B1,2,3) + H2O => Man8GlcNAc2-[protein] (isomer 8A1,2,3B1,3) + β-D-mannopyranose (EC 3.2.1.209; RXN-18909)
   enzyme: endoplasmic reticulum mannosyl-oligosaccharide 1,2-α-mannosidase [Homo sapiens], encoded by MAN1B1 (UNQ747/PRO1477); cofactors: Ca2+; inhibited by 1-deoxymannojirimycin, kifunensine; located in extracellular space, endoplasmic reticulum, Golgi apparatus, endoplasmic reticulum membrane, Golgi membrane
   enzyme: MNS1 [Saccharomyces cerevisiae], encoded by MNS1 (YJR131W); cofactors: Ca2+; inhibited by kifunensine, 1-deoxymannojirimycin; located in endoplasmic reticulum membrane, endoplasmic reticulum, Golgi membrane

Genes (8): CWH41, MOGS, PRKCSH, GANAB, GTB1, ROT2, MAN1B1, MNS1
